CelR - Vibrionales
Vibrionales, RegPrecise 3

Biological process: Cellobiose utilization
Effector: Cellobiose-6-phosphate
Regulator family: LacI
Regulator type: Transcription factor
Regulation mode: repressor
Genomes: Vibrio vulnificus CMCP6 (7 genes); Vibrio parahaemolyticus RIMD 2210633 (7 genes); Vibrio cholerae O1 biovar eltor str. N16961 (7 genes); Photobacterium profundum SS9 (7 genes); Vibrio harveyi ATCC BAA-1116 (7 genes)
Most common sites: CAATGCAACCGGTTGCGCTT, AAGCGCAACCGGTTGCATTG, AAGCGCAACCGGTTGCGCTA, TAGCGCAACCGGTTGCGCTT, AAGCGCAACCGGTTGCGTTA, TAACGCAACCGGTTGCGCTT

Regulated gene orthologs, most conserved first:
- celB (PTS system, cellobiose-specific IIB component (EC 2.7.1.69)): 5 of 5 genomes (VV1_1482, VP2637, VC1281, PBPRA0495, VIBHAR_03625)
- celD (PTS system, cellobiose-specific IIC component (EC 2.7.1.69)): 5 of 5 genomes (VV1_1483, VP2636, VC1282, PBPRA0496, VIBHAR_03624)
- bglA (6-phospho-beta-glucosidase (EC 3.2.1.86)): 5 of 5 genomes (VV1_1485, VP2634, VC1284, PBPRA0497, VIBHAR_03622)
- celE (Cellobiose phosphotransferase system YdjC-like protein): 5 of 5 genomes (VV1_1486, VP2633, VC1285, PBPRA0498, VIBHAR_03621)
- celR (Transcriptional regulator for cellobiose utilization, LacI family): 5 of 5 genomes (VV1_1487, VP2632, VC1286, PBPRA0499, VIBHAR_03620)
- celG (oligosaccharide deacetylase): 5 of 5 genomes (VV1_1481, VP2638, VC1280, PBPRA0494, VIBHAR_03626)
- celA (PTS system, cellobiose-specific IIA component (EC 2.7.1.69)): 4 of 5 genomes (VV1_1484, VP2635, VC1283, VIBHAR_03623)
